One subsystem of OptFlux repository model iMA871, a genome-scale metabolic model of an organism that the file does not name: 43 reactions and 11 genes.

- Eicosanoyl-CoA + FAD_C27H33N9O15P2 → FADH2_C27H35N9O15P2 + Eicos-2-enoyl-CoA in the mitochondria. Acyl-CoA dehydrogenase (EC 1.3.99.3), encoded by g128861.
- H2O_H2O + Eicos-2-enoyl-CoA ⇌ 3-hydroxyeicosanoyl-CoA in the mitochondria. Enoyl-CoA hydratase (EC 4.2.1.17), encoded by (g201398 or g36773) or g197480.
- NAD(+)_C21H27N7O14P2 + 3-hydroxyeicosanoyl-CoA ⇌ 3-oxoeicosanoyl-CoA + NADH_C21H29N7O14P2 in the mitochondria. 3-hydroxyacyl-CoA dehydrogenase (EC 1.1.1.35), encoded by g201398 or g43844.
- Coenzyme A_C21H36N7O16P3S + 3-oxoeicosanoyl-CoA → Acetyl-CoA_C23H38N7O17P3S + Octadecanoyl-CoA in the mitochondria. 3-ketoacyl-CoA thiolase (EC 2.3.1.16), encoded by ((g46947 or g55007) or g38275) or g50823.
- Octadecanoyl-CoA + FAD_C27H33N9O15P2 → FADH2_C27H35N9O15P2 + Octadec-2-enoyl-CoA in the mitochondria. Acyl-CoA dehydrogenase (EC 1.3.99.3), encoded by g128861.
- H2O_H2O + Octadec-2-enoyl-CoA ⇌ 3-hydroxyoctadecanoyl-CoA in the mitochondria. Enoyl-CoA hydratase (EC 4.2.1.17), encoded by (g201398 or g36773) or g197480.
- NAD(+)_C21H27N7O14P2 + 3-hydroxyoctadecanoyl-CoA ⇌ NADH_C21H29N7O14P2 + 3-oxooctadecanoyl-CoA in the mitochondria. 3-hydroxyacyl-CoA dehydrogenase (EC 1.1.1.35), encoded by g201398 or g43844.
- Coenzyme A_C21H36N7O16P3S + 3-oxooctadecanoyl-CoA → Hexadecanoyl-CoA + Acetyl-CoA_C23H38N7O17P3S in the mitochondria. 3-ketoacyl-CoA thiolase (EC 2.3.1.16), encoded by ((g46947 or g55007) or g38275) or g50823.
- Hexadecanoyl-CoA + FAD_C27H33N9O15P2 → Hexadec-2-enoyl-CoA + FADH2_C27H35N9O15P2 in the mitochondria. Long-chain-acyl-CoA dehydrogenase (EC 1.3.99.13), encoded by g57034 or g191914.
- H2O_H2O + Hexadec-2-enoyl-CoA ⇌ 3-hydroxyhexadecanoyl-CoA in the mitochondria. Enoyl-CoA hydratase (EC 4.2.1.17), encoded by (g201398 or g36773) or g197480.
- NAD(+)_C21H27N7O14P2 + 3-hydroxyhexadecanoyl-CoA ⇌ 3-oxohexadecanoyl-CoA + NADH_C21H29N7O14P2 in the mitochondria. 3-hydroxyacyl-CoA dehydrogenase (EC 1.1.1.35), encoded by g201398 or g43844.
- Coenzyme A_C21H36N7O16P3S + 3-oxohexadecanoyl-CoA → Acetyl-CoA_C23H38N7O17P3S + Tetradecanoyl-CoA in the mitochondria. 3-ketoacyl-CoA thiolase (EC 2.3.1.16), encoded by ((g46947 or g55007) or g38275) or g50823.
- FAD_C27H33N9O15P2 + Tetradecanoyl-CoA → FADH2_C27H35N9O15P2 + Tetradec-2-enoyl-CoA in the mitochondria. Long-chain-acyl-CoA dehydrogenase (EC 1.3.99.13), encoded by g57034 or g191914.
- H2O_H2O + Tetradec-2-enoyl-CoA ⇌ 3-hydroxytetradecanoyl-CoA in the mitochondria. Enoyl-CoA hydratase (EC 4.2.1.17), encoded by (g201398 or g36773) or g197480.
- NAD(+)_C21H27N7O14P2 + 3-hydroxytetradecanoyl-CoA ⇌ NADH_C21H29N7O14P2 + 3-oxotetradecanoyl-CoA in the mitochondria. 3-hydroxyacyl-CoA dehydrogenase (EC 1.1.1.35), encoded by g201398 or g43844.
- Coenzyme A_C21H36N7O16P3S + 3-oxotetradecanoyl-CoA → Dodecanoyl-CoA + Acetyl-CoA_C23H38N7O17P3S in the mitochondria. 3-ketoacyl-CoA thiolase (EC 2.3.1.16), encoded by ((g46947 or g55007) or g38275) or g50823.
- Dodecanoyl-CoA + FAD_C27H33N9O15P2 → FADH2_C27H35N9O15P2 + Dodec-2-enoyl-CoA in the mitochondria. Long-chain-acyl-CoA dehydrogenase (EC 1.3.99.13), encoded by g57034 or g191914.
- H2O_H2O + Dodec-2-enoyl-CoA ⇌ 3-hydroxydodecanoyl-CoA in the mitochondria. Enoyl-CoA hydratase (EC 4.2.1.17), encoded by (g201398 or g36773) or g197480.
- NAD(+)_C21H27N7O14P2 + 3-hydroxydodecanoyl-CoA ⇌ NADH_C21H29N7O14P2 + 3-oxododecanoyl-CoA in the mitochondria. 3-hydroxyacyl-CoA dehydrogenase (EC 1.1.1.35), encoded by g201398 or g43844.
- Coenzyme A_C21H36N7O16P3S + 3-oxododecanoyl-CoA → Acetyl-CoA_C23H38N7O17P3S + Decanoyl-CoA_C31H54N7O17P3S in the mitochondria. 3-ketoacyl-CoA thiolase (EC 2.3.1.16), encoded by ((g46947 or g55007) or g38275) or g50823.
- Decanoyl-CoA_C31H54N7O17P3S + FAD_C27H33N9O15P2 → FADH2_C27H35N9O15P2 + Dec-2-enoyl-CoA in the mitochondria. Long-chain-acyl-CoA dehydrogenase (EC 1.3.99.13), encoded by g57034 or g191914.
- H2O_H2O + Dec-2-enoyl-CoA ⇌ 3-hydroxydecanoyl-CoA_C31H54N7O18P3S in the mitochondria. Enoyl-CoA hydratase (EC 4.2.1.17), encoded by (g201398 or g36773) or g197480.
- NAD(+)_C21H27N7O14P2 + 3-hydroxydecanoyl-CoA_C31H54N7O18P3S ⇌ NADH_C21H29N7O14P2 + 3-oxodecanoyl-CoA_C31H52N7O18P3S in the mitochondria. 3-hydroxyacyl-CoA dehydrogenase (EC 1.1.1.35), encoded by g201398 or g43844.
- Coenzyme A_C21H36N7O16P3S + 3-oxodecanoyl-CoA_C31H52N7O18P3S → Acetyl-CoA_C23H38N7O17P3S + Octanoyl-CoA_C29H50N7O17P3S in the mitochondria. 3-ketoacyl-CoA thiolase (EC 2.3.1.16), encoded by ((g46947 or g55007) or g38275) or g50823.
- FAD_C27H33N9O15P2 + Octanoyl-CoA_C29H50N7O17P3S → FADH2_C27H35N9O15P2 + Oct-2-enoyl-CoA in the mitochondria. Long-chain-acyl-CoA dehydrogenase (EC 1.3.99.13), encoded by g57034 or g191914.
- H2O_H2O + Oct-2-enoyl-CoA ⇌ 3-hydroxyoctanoyl-CoA_C29H50N7O18P3S in the mitochondria. Enoyl-CoA hydratase (EC 4.2.1.17), encoded by (g201398 or g36773) or g197480.
- NAD(+)_C21H27N7O14P2 + 3-hydroxyoctanoyl-CoA_C29H50N7O18P3S ⇌ NADH_C21H29N7O14P2 + 3-oxooctanoyl-CoA_C29H48N7O18P3S in the mitochondria. 3-hydroxyacyl-CoA dehydrogenase (EC 1.1.1.35), encoded by g201398 or g43844.
- Coenzyme A_C21H36N7O16P3S + 3-oxooctanoyl-CoA_C29H48N7O18P3S → Hexanoyl-CoA_C27H46N7O17P3S + Acetyl-CoA_C23H38N7O17P3S in the mitochondria. 3-ketoacyl-CoA thiolase (EC 2.3.1.16), encoded by ((g46947 or g55007) or g38275) or g50823.
- Hexanoyl-CoA_C27H46N7O17P3S + FAD_C27H33N9O15P2 → FADH2_C27H35N9O15P2 + Hex-2-enoyl-CoA in the mitochondria. Acyl-CoA dehydrogenase (EC 1.3.99.3), encoded by g128861.
- H2O_H2O + Hex-2-enoyl-CoA ⇌ 3-hydroxyhexanoyl-CoA_C27H46N7O18P3S in the mitochondria. Enoyl-CoA hydratase (EC 4.2.1.17), encoded by (g201398 or g36773) or g197480.
- 3-hydroxyhexanoyl-CoA_C27H46N7O18P3S + NAD(+)_C21H27N7O14P2 ⇌ NADH_C21H29N7O14P2 + 3-oxohexanoyl-CoA_C27H44N7O18P3S in the mitochondria. 3-hydroxyacyl-CoA dehydrogenase (EC 1.1.1.35), encoded by g201398 or g43844.
- Coenzyme A_C21H36N7O16P3S + 3-oxohexanoyl-CoA_C27H44N7O18P3S → Acetyl-CoA_C23H38N7O17P3S + Butanoyl-CoA in the mitochondria. 3-ketoacyl-CoA thiolase (EC 2.3.1.16), encoded by ((g46947 or g55007) or g38275) or g50823.
- FAD_C27H33N9O15P2 + Butanoyl-CoA → FADH2_C27H35N9O15P2 + But-2-enoyl-CoA in the mitochondria. Acyl-CoA dehydrogenase (EC 1.3.99.3), encoded by g128861.
- H2O_H2O + But-2-enoyl-CoA ⇌ 3-hydroxybutanoyl-CoA in the mitochondria. Enoyl-CoA hydratase (EC 4.2.1.17), encoded by (g201398 or g36773) or g197480.
- NAD(+)_C21H27N7O14P2 + 3-hydroxybutanoyl-CoA ⇌ NADH_C21H29N7O14P2 + Acetoacetyl-CoA_C25H40N7O18P3S in the mitochondria. 3-hydroxyacyl-CoA dehydrogenase (EC 1.1.1.35), encoded by g201398 or g43844.
- Coenzyme A_C21H36N7O16P3S + Acetoacetyl-CoA_C25H40N7O18P3S → 2 Acetyl-CoA_C23H38N7O17P3S in the mitochondria. Acetyl-CoA C-acetyltransferase, acetoacetyl-CoA thiolase (EC 2.3.1.9), no gene assigned.
- FAD_C27H33N9O15P2 + Octanoyl-CoA_C29H50N7O17P3S → FADH2_C27H35N9O15P2 + Oct-2-enoyl-CoA in the mitochondria. Acyl-CoA dehydrogenase (EC 1.3.99.3), encoded by g128861.
- Decanoyl-CoA_C31H54N7O17P3S + FAD_C27H33N9O15P2 → FADH2_C27H35N9O15P2 + Dec-2-enoyl-CoA in the mitochondria. Acyl-CoA dehydrogenase (EC 1.3.99.3), encoded by g128861.
- Dodecanoyl-CoA + FAD_C27H33N9O15P2 → FADH2_C27H35N9O15P2 + Dodec-2-enoyl-CoA in the mitochondria. Acyl-CoA dehydrogenase (EC 1.3.99.3), encoded by g128861.
- FAD_C27H33N9O15P2 + Tetradecanoyl-CoA → FADH2_C27H35N9O15P2 + Tetradec-2-enoyl-CoA in the mitochondria. Acyl-CoA dehydrogenase (EC 1.3.99.3), encoded by g128861.
- Hexadecanoyl-CoA + FAD_C27H33N9O15P2 → Hexadec-2-enoyl-CoA + FADH2_C27H35N9O15P2 in the mitochondria. Acyl-CoA dehydrogenase (EC 1.3.99.3), encoded by g128861.
- Octadecanoyl-CoA + FAD_C27H33N9O15P2 → FADH2_C27H35N9O15P2 + Octadec-2-enoyl-CoA in the mitochondria. Long-chain-acyl-CoA dehydrogenase (EC 1.3.99.13), encoded by g57034 or g191914.
- Eicosanoyl-CoA + FAD_C27H33N9O15P2 → FADH2_C27H35N9O15P2 + Eicos-2-enoyl-CoA in the mitochondria. Long-chain-acyl-CoA dehydrogenase (EC 1.3.99.13), encoded by g57034 or g191914.

Genes: g128861, g201398, g36773, g197480, g43844, g46947, g55007, g38275, g50823, g57034, g191914

Subsystem: Oxidation of fatty acids (even numbers)